Pathway figure: Deficiency in Inactive Rhomboid Protein2 (iRhom2) Alleviates Alcoholic Liver Fibrosis by Suppressing Inflammation and Oxidative Stress
Paper: Deficiency in Inactive Rhomboid Protein2 (iRhom2) Alleviates Alcoholic Liver Fibrosis by Suppressing Inflammation and Oxidative Stress. Yangwenshu Liu, et al. Int J Mol Sci. 2022 Jul;23(14):7701. PMC9317380, F7

Caption: Models showing that iRhom2 is a positive regulator of alcohol-induced liver fibrosis; iRhom2 plays an important role in regulating the progression of liver fibrosis in alcohol-exposed mice, most likely by activating the TACE/TNFRs/NF-κB signaling pathway to promote inflammation. In addition, iRhom2 exacerbates liver fibrotic lesions by activating JNK expression to enhance oxidative stress via the Nrf2/HO-1 pathway.
